# nucleophosmin 1
KEGG ortholog K11276
Symbol: NPM1

Diseases
* Acute myeloid leukemia (H00003)
* Chronic myelomonocytic leukemia (H02411)

Functional classification
* KEGG Orthology (KO) > Brite Hierarchies > Protein families: genetic information processing > Chromosome and associated proteins
* Chromosome and associated proteins > Eukaryotic type > Nucleosome assembly factors > Histone chaperones > Nucleoplasmins
* Chromosome and associated proteins > Eukaryotic type > Centrosome formation proteins > Centrosome duplication proteins > Regulators of centriole replication

Genes in model organisms
* Homo sapiens (human): NPM1
* Mus musculus (house mouse): Npm1
* Rattus norvegicus (rat): Npm1
* Danio rerio (zebrafish): npm1a, npm1b

References
* Chun Y et al. New centromeric component CENP-W is an RNA-associated nuclear matrix protein that interacts with nucleophosmin/B23 protein. J Biol Chem 286:42758-69 (2011) PMID:22002061
